Automatic matches of the figure's words to Homo sapiens gene names (unchecked): BAX, MTOR, ATG5, ATG7
Automatic matches of the figure's words to Mus musculus gene names (unchecked): Bax, Mtor, Atg5, Atg7

Caption: The possible mechanism of sotetsuflavone inhibited progression of non-small cell lung cancer. Sotetsuflavone could induce autophagy, apoptosis, and G0/G1 phase arrest, leading to the death of non-small-cell lung cancer cells.
Paper: Sotetsuflavone Induces Autophagy in Non-Small Cell Lung Cancer Through Blocking PI3K/Akt/mTOR Signaling Pathway in Vivo and in Vitro. Shaohui Wang, et al. Front Pharmacol. 2019;10:1460. PMC6915081, F7
Pathway figure: The possible mechanism of sotetsuflavone inhibited progression of non-small cell lung cancer
